ON013100
Homo sapiens, Comparative Toxicogenomics Database, MeSH C523044

Effects on cell and tissue processes:
- ON013100 results in increased apoptotic process, in Lymphocytes, Cell Line, Tumor (PMID 19198627)
- ON013100 affects cell cycle, in Lymphocytes, Cell Line, Tumor (PMID 19198627)
